MNXR167745: reaction in the MetaNetX namespace

Reaction: 1,2-dioctanoyl-sn-glycerol + H(+) + octanoate = 1,2,3-trioctanoylglycerol + H2O
Mass and charge balanced.

The same reaction in each source database:
- Rhea 40047: 1,2,3-trioctanoylglycerol + H2O = 1,2-dioctanoyl-sn-glycerol + octanoate + H(+)
